ceramide galactosyltransferase
KEGG ortholog K04628
Symbol: CGT, UGT8
EC: 2.4.1.47

Reactions catalysed:
- UDP-alpha-D-galactose + N-Acylsphingosine <=> UDP + Galactosylceramide (R01500)
- UDP-alpha-D-galactose + Sphingosine <=> UDP + Psychosine (R01928)
- UDP-alpha-D-galactose + 2-(2-Hydroxyacyl)sphingosine <=> UDP + 1-(beta-D-Galactosyl)-2-(2-hydroxyacyl)sphingosine (R04322)
- UDP-D-galactose + N-Acylsphingosine <=> UDP + Galactosylceramide (R06277)
- 1-Alkyl-2-acylglycerol + UDP-alpha-D-galactose <=> Galactosyl-1-alkyl-2-acylglycerol + UDP (R10804)

Pathways:
- Ether lipid metabolism (map00565)
- Sphingolipid metabolism (map00600)
- Metabolic pathways (map01100)

Modules:
- Sulfoglycolipids biosynthesis, ceramide/1-alkyl-2-acylglycerol => sulfatide/seminolipid (M00067)

Functional classification:
- KEGG Orthology (KO) > Brite Hierarchies > Protein families: metabolism > Glycosyltransferases
- Enzymes > 2. Transferases > 2.4  Glycosyltransferases > 2.4.1  Hexosyltransferases > 2.4.1.47  N-acylsphingosine galactosyltransferase
- Glycosyltransferases > Glycolipid biosynthesis > Glycosphingolipid
- Glycosyltransferase reactions [br08203.html] > Galactosyltransferase reactions

Genes in model organisms:
- Homo sapiens (human): UGT8
- Mus musculus (house mouse): Ugt8a
- Rattus norvegicus (rat): Ugt8
- Danio rerio (zebrafish): ugt8

Cross-references:
- GO: 0047263
- CAZy: GT1

References:
- Kapitonov D and Yu RK. Cloning, characterization, and expression of human ceramide galactosyltransferase cDNA. Biochem Biophys Res Commun 232:449-53 (1997) PMID:9125199
- Honke K. Biosynthesis and biological function of sulfoglycolipids. Proc Jpn Acad Ser B Phys Biol Sci 89:129-38 (2013) doi:10.2183/pjab.89.129
